sterol 3beta-glucosyltransferase
EC 2.4.1.173
Class: Transferases > Glycosyltransferases > Hexosyltransferases
Systematic name: UDP-glucose:sterol 3-O-beta-D-glucosyltransferase
Also called: UDPG:sterol glucosyltransferase; UDP-glucose-sterol beta-glucosyltransferase; sterol:UDPG glucosyltransferase; UDPG-SGTase; uridine diphosphoglucose-poriferasterol glucosyltransferase; uridine diphosphoglucose-sterol glucosyltransferase; sterol glucosyltransferase; sterol-beta-D-glucosyltransferase; UDP-glucose-sterol glucosyltransferase

Reaction:
  UDP-glucose + a sterol = UDP + a sterol 3-beta-D-glucoside

Reactions in KEGG:
  UDP-glucose + Sterol <=> UDP + Sterol 3-beta-D-glucoside (R02113)

Substrates:
  UDP-glucose; sterol

Products:
  UDP; sterol 3-beta-D-glucoside

Comment:
  Not identical with EC 2.4.1.192 (nuatigenin 3beta-glucosyltransferase) or EC 2.4.1.193 (sarsapogenin 3beta-glucosyltransferase).

Orthologs:
  sterol 3beta-glucosyltransferase (K05841): budding yeast ATG26; Arabidopsis UGT80B1, SGT

History:
  EC 2.4.1.173 created 1989

References:
  Duperon R and Duperon P. Intracellular-localization of UDP-glucose-sterol glucosyl transferase and UDP-galactose-sterol galactosyl transferase activities in the leaves of tomato (Solanum lycopersicon L, Solanaceae). CR Acad Sci Paris, Ser 3 304:235-238 (1987)
  Kalinowska M and Wojciechowski ZA. Enzymatic-synthesis of nuatigenin 3-beta-D-glucoside in oat (Avena sativa) leaves. Phytochemistry 25:2525-2529 (1986)
  Kalinowska M and Wojciechowski ZA. Subcellular-localization of UDPG-nuatigenin glucosyltransferase in oat leaves. Phytochemistry 26:353-357 (1987)
  Murakami-Murofushi K and Ohta J. Expression of UDP-glucose: poriferasterol glucosyltransferase in the process of differentiation of a true slime mold, Physarum polycephalum. Biochim Biophys Acta 992:412-5 (1989) PMID:2528379
  Wojciechowski ZA et al. Enzymatic synthesis of steryl 3beta-D-monoglucosides in the slime mold Physarum polycephalum. Phytochemistry 16:911-914 (1977)
